# L-glutamine hydro-lyase (ATP-hydrolysing, 3-cyano-L-homoalanine-forming)
KEGG reaction R13610

## Equation
ATP + L-Glutamine <=> AMP + Diphosphate + alpha-Amino-gamma-cyanobutanoate

## Enzymes
3-cyano-L-homoalanine synthase (EC 4.2.1.186)

## Comment
three-step reaction (see R00087+R16308+R13609)
